Proposed mechanism for the male-specific heart phenotype in insulin-resistant Pcyt2+/− mice
Male-Specific Cardiac Dysfunction in CTP:Phosphoethanolamine Cytidylyltransferase (Pcyt2)-Deficient Mice. Poulami Basu, et al. Mol Cell Biol. 2015 Aug;35(15):2641-2657. PMC4524120, F10

Proposed mechanism for the male-specific heart phenotype in insulin-resistant Pcyt2+/− mice. Both male and female Pcyt2+/− hearts exhibit similarly reduced fatty acid and glucose uptake and insulin resistance. The Pcyt2 gene deficiency directly alters membrane phospholipid homeostasis and side-chain fatty acid remodeling. There is a strong sexual dimorphism in the heart n-6 PUFA elongation/desaturation pathway. Pcyt2 deficiency specifically increases the conversion of linoleic acid (18:2n-6) to arachidonic acid (20:4n-6) in Pcyt2+/− male heart. This instigates oxidative stress in the heart and vasculature and elevates the AceI expression level in the Pcyt2+/− male heart, leading to the development of hypertension and cardiac hypertrophy. Low testosterone levels in Pcyt2+/− males are the result of deregulated steroidogenesis and possibly add to cardiovascular dysfunction. On the contrary, Pcyt2+/− females are protected from heart disease. Unmodified membrane phospholipids and n-6 PUFA and elevated n-3 PUFA levels protect female Pcyt2+/− heart and vasculature from oxidative stress, cardiac dysfunction, and hypertension. Although females experience reduced substrate uptake as much as the male Pcyt2+/− heart, the female Pcyt2+/− heart has more TAG, utilizes TAG more efficiently, and stimulates the expression of Scd1 for oleic acid synthesis and Mct1 for lactic and glutamic acid transport to compensate for the lack of exogenous substrates.

Automatic matches of the figure's words to Homo sapiens gene names (unchecked): PCYT2, CD36, PC
